Curated chemical-gene interactions, Comparative Toxicogenomics Database
Organism: Rattus norvegicus

The compound results in increased expression of protein:
- Becn1 (PMID 39096083)

The compound results in increased activity of protein:
- Cat (PMID 34047416)

The compound results in decreased expression of protein:
- Tshb (PMID 34047416)

Interactions in context:
- the compound inhibits the reaction [Valproic Acid results in increased activity of ALPL protein] (PMID 35543257)
- the compound inhibits the reaction [Mercuric Chloride results in increased expression of APAF1 mRNA] (PMID 39096083)
- the compound inhibits the reaction [Mercuric Chloride results in increased expression of ATF4 mRNA] (PMID 39096083)
- the compound inhibits the reaction [Mercuric Chloride results in increased expression of ATF6 mRNA] (PMID 39096083)
- the compound inhibits the reaction [Mercuric Chloride results in increased expression of BAX mRNA] (PMID 39096083)
- the compound inhibits the reaction [Mercuric Chloride results in decreased expression of BCL2 mRNA] (PMID 39096083)
- the compound inhibits the reaction [Mercuric Chloride results in increased expression of BECN1 protein] (PMID 39096083)
- the compound inhibits the reaction [Mercuric Chloride results in increased expression of CASP3 mRNA] (PMID 39096083)
- the compound inhibits the reaction [Mercuric Chloride results in increased expression of CASP3 protein] (PMID 39096083)
- the compound inhibits the reaction [Mercuric Chloride results in decreased activity of CAT protein] (PMID 39096083)
- the compound inhibits the reaction [Propylthiouracil results in decreased activity of CAT protein] (PMID 34047416)
- the compound inhibits the reaction [Valproic Acid results in decreased activity of CAT protein] (PMID 35543257)
- the compound inhibits the reaction [Valproic Acid results in decreased expression of CAT protein] (PMID 37357844)
- the compound inhibits the reaction [Mercuric Chloride results in increased expression of DDIT3 mRNA] (PMID 39096083)
- the compound inhibits the reaction [Mercuric Chloride results in increased expression of EIF2AK3 mRNA] (PMID 39096083)
- the compound inhibits the reaction [Mercuric Chloride results in increased expression of EIF2S1 mRNA] (PMID 39096083)
- the compound inhibits the reaction [Valproic Acid results in increased activity of GOT1 protein] (PMID 35543257)
- the compound inhibits the reaction [Propylthiouracil results in increased expression of GPT protein] (PMID 34047416)
- the compound inhibits the reaction [Valproic Acid results in increased activity of GPT protein] (PMID 35543257)
- the compound inhibits the reaction [Mercuric Chloride results in increased expression of IL1B mRNA] (PMID 39096083)
- the compound inhibits the reaction [Mercuric Chloride results in increased expression of IL1B protein] (PMID 39096083)
- the compound inhibits the reaction [Propylthiouracil results in increased expression of IL6 protein] (PMID 34047416)
- the compound inhibits the reaction [Valproic Acid results in increased expression of IL6 mRNA] (PMID 35543257)
- the compound inhibits the reaction [Valproic Acid results in increased expression of IL6 protein] (PMID 37357844)
- the compound inhibits the reaction [Valproic Acid results in increased expression of MAPK9 mRNA] (PMID 35543257)
- the compound inhibits the reaction [Mercuric Chloride results in increased expression of NFKB1 mRNA] (PMID 39096083)
- the compound inhibits the reaction [Valproic Acid results in decreased expression of NFKBIB mRNA] (PMID 35543257)
- the compound inhibits the reaction [Valproic Acid results in increased expression of PTGS2 protein] (PMID 35543257)
- the compound inhibits the reaction [Valproic Acid results in decreased activity of SOD1 protein] (PMID 35543257)
- the compound inhibits the reaction [Mercuric Chloride results in increased expression of TNF mRNA] (PMID 39096083)
- the compound inhibits the reaction [Propylthiouracil results in increased expression of TNF protein] (PMID 34047416)
- the compound inhibits the reaction [Valproic Acid results in increased expression of TNF protein] (PMID 35543257, 37357844)
- the compound inhibits the reaction [Propylthiouracil results in increased expression of TSHB protein] (PMID 34047416)

Effects on cell and tissue processes:
- the compound inhibits the reaction [Valproic Acid results in decreased behavioral response to pain], in Foot (PMID 37357844)
- the compound inhibits the reaction [[Mercuric Chloride results in decreased catalase activity] which results in decreased activity of CAT protein], in Testis (PMID 39096083)
- the compound inhibits the reaction [[Propylthiouracil affects cholesterol metabolic process] which results in increased abundance of Cholesterol], in Liver (PMID 34047416)
- the compound inhibits the reaction [[[Mercuric Chloride results in increased detection of oxidative stress] which affects glutathione metabolic process] which results in decreased abundance of Glutathione], in Testis (PMID 39096083)
- the compound inhibits the reaction [[Mercuric Chloride results in increased detection of oxidative stress] which results in decreased glutathione peroxidase activity], in Testis (PMID 39096083)
- the compound inhibits the reaction [[Mercuric Chloride results in increased detection of oxidative stress] which results in decreased superoxide dismutase activity], in Testis (PMID 39096083)
- the compound inhibits the reaction [[Mercuric Chloride results in increased detection of oxidative stress] which results in increased abundance of Malondialdehyde], in Testis (PMID 39096083)
- the compound affects the reaction [Mercuric Chloride results in increased DNA catabolic process, endonucleolytic], in Spermatozoa (PMID 39096083)
- the compound inhibits the reaction [[Valproic Acid affects gamma-aminobutyric acid metabolic process] which results in decreased abundance of gamma-Aminobutyric Acid], in Cerebral Cortex (PMID 37357844)
- the compound inhibits the reaction [[Valproic Acid affects gamma-aminobutyric acid metabolic process] which results in decreased abundance of gamma-Aminobutyric Acid], in Cerebellum (PMID 37357844)
- the compound inhibits the reaction [[Valproic Acid affects gamma-aminobutyric acid metabolic process] which results in decreased abundance of gamma-Aminobutyric Acid], in Hippocampus (PMID 37357844)
- the compound inhibits the reaction [[Valproic Acid affects glutamate metabolic process] which results in increased abundance of Glutamic Acid], in Cerebral Cortex (PMID 37357844)
- the compound inhibits the reaction [[Valproic Acid affects glutamate metabolic process] which results in increased abundance of Glutamic Acid], in Cerebellum (PMID 37357844)
- the compound inhibits the reaction [[Valproic Acid affects glutamate metabolic process] which results in increased abundance of Glutamic Acid], in Hippocampus (PMID 37357844)
- the compound affects glutathione metabolic process, in Liver (PMID 34047416)
- [the compound affects glutathione metabolic process] which results in increased abundance of Glutathione, in Liver (PMID 34047416)
- the compound inhibits the reaction [[Mercuric Chloride affects glutathione metabolic process] which results in decreased abundance of Glutathione], in Testis (PMID 39096083)
- the compound inhibits the reaction [[Propylthiouracil affects glutathione metabolic process] which results in decreased abundance of Glutathione], in Liver (PMID 34047416)
- the compound inhibits the reaction [[Valproic Acid affects glutathione metabolic process] which results in decreased abundance of Glutathione], in Cerebral Cortex (PMID 37357844)
- the compound inhibits the reaction [[Valproic Acid affects glutathione metabolic process] which results in decreased abundance of Glutathione], in Cerebellum (PMID 37357844)
- the compound inhibits the reaction [[Valproic Acid affects glutathione metabolic process] which results in decreased abundance of Glutathione], in Hippocampus (PMID 37357844)
- the compound inhibits the reaction [Mercuric Chloride results in decreased glutathione peroxidase activity], in Testis (PMID 39096083)
- the compound inhibits the reaction [Propylthiouracil results in decreased glutathione peroxidase activity], in Liver (PMID 34047416)
- the compound results in increased glutathione peroxidase activity, in Liver (PMID 34047416)
- the compound inhibits the reaction [Propylthiouracil results in increased inflammatory response], in Liver (PMID 34047416)
- the compound affects lipid catabolic process, in Liver (PMID 34047416)
- [the compound affects lipid catabolic process] which results in decreased abundance of Malondialdehyde, in Liver (PMID 34047416)
- the compound inhibits the reaction [[Propylthiouracil affects lipid catabolic process] which results in increased abundance of Malondialdehyde], in Liver (PMID 34047416)
- the compound inhibits the reaction [[Mercuric Chloride results in increased lipid oxidation] which results in increased abundance of Malondialdehyde], in Testis (PMID 39096083)
- the compound inhibits the reaction [Valproic Acid results in increased locomotion involved in locomotory behavior] (PMID 37357844)
- the compound inhibits the reaction [Valproic Acid results in increased membrane lipid catabolic process], in Liver (PMID 35543257)
- the compound inhibits the reaction [Propylthiouracil results in increased necrotic cell death], in Liver (PMID 34047416)
- the compound inhibits the reaction [Valproic Acid affects neuromuscular process controlling balance] (PMID 37357844)
- the compound inhibits the reaction [Valproic Acid results in increased neuron apoptotic process], in Cerebral Cortex (PMID 37357844)
- the compound inhibits the reaction [Valproic Acid results in increased positive regulation of inflammatory response], in Liver (PMID 35543257)
- the compound inhibits the reaction [Valproic Acid results in increased positive regulation of necrotic cell death], in Liver (PMID 35543257)
- the compound inhibits the reaction [Valproic Acid results in decreased social behavior] (PMID 37357844)
- the compound inhibits the reaction [Mercuric Chloride results in decreased superoxide dismutase activity], in Testis (PMID 39096083)
- the compound inhibits the reaction [Propylthiouracil results in decreased superoxide dismutase activity], in Liver (PMID 34047416)
- the compound results in increased superoxide dismutase activity, in Liver (PMID 34047416)
- the compound affects thyroid hormone metabolic process, in Serum (PMID 34047416)
- [the compound affects thyroid hormone metabolic process] which results in increased abundance of Thyroxine, in Serum (PMID 34047416)
- [the compound affects thyroid hormone metabolic process] which results in increased abundance of Triiodothyronine, in Serum (PMID 34047416)
- the compound inhibits the reaction [[Propylthiouracil affects thyroid hormone metabolic process] which results in decreased abundance of Thyroxine], in Serum (PMID 34047416)
- the compound inhibits the reaction [[Propylthiouracil affects thyroid hormone metabolic process] which results in decreased abundance of Triiodothyronine], in Serum (PMID 34047416)
- the compound inhibits the reaction [[Propylthiouracil affects triglyceride metabolic process] which results in increased abundance of Arsenic Trioxide], in Liver (PMID 34047416)

Compound: syringic acid (MeSH C001945)
